MNXR191198: Spectinomycin 3"-adenylyltransferase

Reaction: spectinomycin + ATP = 3''-Adenylylspectinomycin + diphosphate
Not balanced or not checked.

The same reaction in each source database:
- BiGG Spt3AdT (Spectinomycin 3"-adenylyltransferase): Diphosphate + 3''-Adenylylspectinomycin = ATP C10H12N5O13P3 + H+ + Spectinomycin
